A compound

## Properties
Formula: C28H40O8
Exact mass: 504.2723
Mol weight: 504.61

## Reactions
Acetyl-CoA + 10-Desacetyltaxuyunnanin C <=> CoA + this compound (R07252, EC 2.3.1.163)

This compound is Taxuyunnanin C.
KEGG compound C15537

## Cross-references
PubChem: 17396529
KNApSAcK: C00000901
NIKKAJI: J615.039J
